Choline
Salmo salar, Comparative Toxicogenomics Database, MeSH D002794

Effects on cell and tissue processes:
- [Dichlorodiphenyl Dichloroethylene affects lipid metabolic process] which results in increased abundance of Choline, in Hepatocytes, Cells, Cultured (PMID 29148584)
